Text mining of the figure suggests these Homo sapiens genes: NLRP3, NFKB1, MMP2, COL6A1, COL6A2, COL6A3, COL6A5, COL6A6, COL7A1, COL8A1, COL8A2, COL9A1, COL9A2, COL9A3, COL10A1, COL11A1, COL11A2, COL12A1, COL13A1, COL14A1, COL15A1, COL16A1, COL17A1, COL18A1, COL19A1, COL20A1, COL21A1, COL22A1, COL23A1, COL24A1, COL25A1, COL26A1, COL27A1, COL28A1, COL1A1, COL1A2, COL4A1, COL4A2, COL4A3, COL4A4, COL4A5, COL4A6, COL5A1, COL5A2, COL5A3, IL18, IL1A, IL1B

Caption: This figure shows that TMAO mediates tissue damage and chronic inflammation through a dual mechanism: on the one hand, TMAO upregulates the expression of matrix metalloproteinase-2 (MMP-2) and specifically degrades elastin and collagen in the ECM, resulting in the structural disintegration of the ECM structure of the aortic wall and weakening stability. On the other hand, TMAO activates the NF-κB signaling pathway and NLRP3 inflammasome, drives macrophages to release proinflammatory factors such as IL-1β and IL-18, and induces a large amount of mitochondrial ROS to be produced, triggering oxidative stress. It is worth noting that the accumulation of ROS not only directly exacerbates cell damage but also forms a positive feedback loop of “oxidative stress-inflammation” by activating inflammatory pathways such as NLRP3. Created by Shuake Janaerbieke
Paper: Mechanisms and Intervention Strategies of Trimethylamine N-Oxide in Abdominal Aortic Aneurysm. Dilixiati Abudureheman, et al. Cardiology. 2025 May 10;NA(NA). PMC12180771, F4
Pathway figure: Mechanisms and Intervention Strategies of Trimethylamine N-Oxide in Abdominal Aortic Aneurysm
